TSSC4 (tumor suppressing subtransferable candidate 4)
Signalling relations curated in SPIKE. Organism: Homo sapiens.

Interacts with: SPTAN1 (IP) [PMID 16169070]; UBA1 (IP) [PMID 16169070, 16713569]